Pathway figure: Discovery and characterization of T9AH, T7AT and two T1BΗs
Paper: Discovery of FoTO1 and Taxol genes enables biosynthesis of baccatin III. Conor James McClune, et al. Nature. 2025 Jun 11;643(8071). PMC12240809, F4
Possible Homo sapiens genes, matched automatically to the figure's text: KLK15, TSHZ1, THNSL1, TNFRSF11A, ZMIZ1, LINC01672, ADO, GLS, ADCY1, ADCY2, ADCY3, ADCY4, ADCY5, ADCY6, ADCY7, ADCY8, ADCY9, ADCY10

Caption: a, Heat map showing the ranks of new T9αH and T1βHs and other Taxol biosynthetic genes in the three modules. T9αH-725A is the T9αH independently reported by other groups12–14. Black, previously known Taxol genes. Orange, new Taxol pathway genes identified in this figure. Red, Taxus enzymes proposed to act in other taxane pathways. b, Proposed biosynthetic pathway from 4, the latest intermediate we reported recently18, to taxusin (6), and the corresponding extracted ion chromatograms (EICs) of products 4–6 when the indicated sets of genes were expressed in N. benthamiana leaves. Blue shading highlights the biosynthetic pathway towards Taxol, which only involves 4 and 5. c, Proposed biosynthetic pathway from 5 to baccatin VI (11-Bz), and the corresponding EICs of intermediates when the indicated sets of genes were expressed in N. benthamiana leaves. Blue shading highlights the biosynthetic pathway towards Taxol. Structures of 5, 7-Ac, 7-Bz, 8-Ac, 8-Bz, 9-Ac, 9-Bz, 10-Ac, 10-Bz and 11-Ac are proposed on the basis of the functions of enzymes previously characterized (TAT, TAX19, T2αH, TBT, T7βH and TOT) and described in this study (Τ9αH-750C, T7AT and T1βH). TAX19 is used to generate known 13-O-acetylated products, including taxusin (6) and baccatin VI (11-Bz), for structural analysis. Diamond indicates the structure is supported by NMR. d, EICs of expected products when the pathway to 6O4A is expressed with TOT, T7AT or both in N. benthamiana. In the absence of T7AT, no notable 6O4A depletion or product formation by TOT is observed. e, MS/MS fragmentation patterns of heterologously produced baccatin VI (11-Bz) in N. benthamiana compared with that of 11-Bz standard. MS/MS fragmentations were generated using [M+Na]+ (m/z = 737.2788) as the precursor ion and fragmented with a collision energy of 30 eV
